Reaction: CO2 (MNXM13) + an aldehyde (MNXM277) = a 2-oxo acid
Not balanced or not checked.
Compounds:
- CO2 (MNXM13; chebi:16526), CO2, charge 0, SMILES O=C=O
- an aldehyde (MNXM277; chebi:17478), CHO*, charge 0, SMILES [*]C=O
- a 2-oxo acid (named as in the source reaction)

The same reaction in each source database:
- KEGG: 2-Oxo acid <=> Aldehyde + CO2
- MetaCyc: a 2-oxo carboxylate + H+ => an aldehyde + CO2

Names: 2-oxo-acid carboxy-lyase (aldehyde-forming); pyruvate decarboxylase
EC numbers: 4.1.1.1 (pyruvate decarboxylase)
Source identifiers: KEGG R00636, MetaCyc PYRUVATE-DECARBOXYLASE-RXN
MetaNetX MNXR147017
